Reaction: H2O + 14,15-EET <-> 14,15-DHET (SABIO-RK)

Homo sapiens: soluble epoxide hydrolase (EC 3.3.2.10), EPHX1 (P07099). Source: EH3 (ABHD9): the first member of a new epoxide hydrolase family with high activity for fatty acid epoxides (PMID 22798687).
  - 14,15-EET + H2O => 14,15-DHET; rate law Michaelis-Menten; recombinant; pH 8, 37 °C; Vmax 6.667e-07 ± 3.333e-08 mol s^-1 g^-1, concentration(14,15-EET) 0 to 5e-05 M, Km(14,15-EET) 9e-07 ± 1e-07 M, kcat/Km(14,15-EET) 3e+04 M^-1 s^-1
Homo sapiens: soluble epoxide hydrolase (EC 3.3.2.10), EPHX2 (P34913). Source: EH3 (ABHD9): the first member of a new epoxide hydrolase family with high activity for fatty acid epoxides (PMID 22798687).
  - H2O + 14,15-EET => 14,15-DHET; rate law Michaelis-Menten; recombinant; pH 8, 37 °C; concentration(14,15-EET) 0 to 5e-05 M, Vmax 0.0001167 ± 5e-06 mol s^-1 g^-1, Km(14,15-EET) 1.5e-05 ± 4e-06 M, kcat/Km(14,15-EET) 5e+05 M^-1 s^-1
Homo sapiens: soluble epoxide hydrolase (EC 3.3.2.10), EPHX3 (Q9H6B9). Source: EH3 (ABHD9): the first member of a new epoxide hydrolase family with high activity for fatty acid epoxides (PMID 22798687).
  - 14,15-EET + H2O => 14,15-DHET; rate law Michaelis-Menten; recombinant; pH 8, 37 °C; Vmax 0.001 ± 8.333e-05 mol s^-1 g^-1, Km(14,15-EET) 0.00013 ± 1e-05 M, concentration(14,15-EET) 0 to 5e-05 M, kcat/Km(14,15-EET) 3e+05 M^-1 s^-1